OSBPL3: innate immunity interactions
Curated in InnateDB. Organism: Homo sapiens.

- OSBPL3 interacts with ELAVL1 (physical association; OSBPL3 rna). anti bait coimmunoprecipitation, epithelial cell, cervical cell line, PMID 19322201